Category: il17
Organism: Homo sapiens
Source: Almen2009, functional category of intercellular communication
Parent category: receptor

Members (5):
IL17RA, IL17RB, IL17RC, IL17RD, IL17REL